# Ribavirin Action Pathway (PW127640)

Organism: Homo sapiens
Category: Drug Action

## Description
Ribavirin is a synthetic guanosine nucleoside used to treat Influenza A and, recently, Hepatitis C. This an antiviral agent that interferes with the synthesis of viral mRNA. Ribavirin is a prodrug that is metabolized into nucleoside analogs that blocks viral RNA synthesis and viral mRNA capping. According to 2017 American Association for the Study of Liver Diseases (AASLD) and 2015 consensus guidelines from the Canadian Association for the Study of the Liver (CASL), ribavirin is typically used as an adjunct therapy to various first-line and second-line combination therapies recommended for each genotypes. Ribavirin is added to decrease relapse rates by accelerating viral clearance early in the treatment course. When used to treat Hepatitis C virus (HCV) infections, it is always used as a part of combination therapies as ribavirin monotherapy is not efficacious in the treatment of chronic hepatitis C infection. Ribavirin has several mechanism of actions that lead to inhibition of viral RNA and protein synthesis. Firstly, this drug is activated by its phosphorylation by adenosine kinase and result in ribavirin mono-, di-, and triphosphate metabolites. Ribavirin triphosphate (RTP) is the predominant metabolite which directly inhibits viral mRNA polymerase by binding to the nucleotide binding site of the enzyme. This prevents the binding of the correct nucleotides, leading to a reduction in viral replication or to the production of defective virions. Ribavirin is reported to have several mechanism of actions that lead to inhibition of viral RNA and protein synthesis. After activation by adenosine kinase to ribavirin mono-, di-, and triphosphate metabolites. Ribavirin triphosphate (RTP) is the predominant metabolite which directly inhibits viral mRNA polymerase by binding to the nucleotide binding site of the enzyme. This prevents the binding of the correct nucleotides, leading to a reduction in viral replication or to the production of defective virions. Inhibition of host inosine monophosphate dehydrogenase (IMPDH) and subsequent depletion of GTP pool is proposed to be another mechanism of action of ribavirin. This drug acts as a mutagen in the target virus to cause an 'error catastrophe' due to increased viral mutations. RTP pairs with cytidine triphosphate or uridine triphosphate with equal efficiency and to block HCV RNA elongation. It causes premature termination of nascent HCV RNA and increases mutagenesis by producing defective virions. This pathway shows the mechanism of action of this drug on influenza A virus only. This drug can also treat Hepatitis C, in hepatocyte cells instead of in the trachea's epithelial cells.

## Proteins
Multidrug resistance-associated protein 4 (ABCC4, O15439); Nucleoside diphosphate kinase A (NME1, P15531); ADP-ribosylation factor 6 (ARF6, P62330)

## Compounds and other labels in the diagram
Calcium; Inhibition; Magnesium; Manganese; Phosphate; Protein; Ribavirin; Rimantadine; Triphosphate

## References
PMID 29126136, PMID 16087250, PMID 16123681, PMID 25585348, PMID 18565019, PMID 21960835